Protein: DNA2
Species: Saccharomyces cerevisiae S288C
Database: Gene Ontology annotations (SGD)
Regulator gene: S000001207, bifunctional ATP-dependent DNA helicase/ssDNA endodeoxyribonuclease DNA2

Activated targets (1):
- MEC1 (S000000340), protein kinase MEC1: target of protein serine/threonine kinase activator activity, direct assay, during or as part of mitotic DNA replication checkpoint signaling, PMID 23355394; target of protein serine/threonine kinase activator activity, mutant phenotype, during or as part of mitotic DNA replication checkpoint signaling, PMID 23355394
